Oxacillin (INN)
KEGG drug D08307

Properties
* Formula: C19H19N3O5S
* Exact mass: 401.1045
* Mol weight: 401.44

Efficacy
* Antibacterial, Cell wall biosynthesis inhibitor

Targets
* penicillin binding protein

Pathways of the targets
* Peptidoglycan biosynthesis (ko00550)

Class
* Antibacterial
* DG01710  beta-Lactam antibiotic
* DG01713  Penicillin skeleton group
* DG01480  Penicillin
* DG01779  beta-Lactamase resistant penicillin

Classification
* Anatomical Therapeutic Chemical (ATC) classification > J ANTIINFECTIVES FOR SYSTEMIC USE > J01 ANTIBACTERIALS FOR SYSTEMIC USE > J01C BETA-LACTAM ANTIBACTERIALS, PENICILLINS > J01CF Beta-lactamase resistant penicillins > J01CF04 Oxacillin
* Drug groups > Antibacterial > DG01710  beta-Lactam antibiotic > DG01713  Penicillin skeleton group > DG01480  Penicillin > DG00542  Oxacillin
* Drug groups > Antibacterial > DG01779  beta-Lactamase resistant penicillin > DG00542  Oxacillin
* Antimicrobials > Antibacterials > Cell wall biosynthesis inhibitor, beta-lactam > beta-Lactamase resistant penicillin

Comment
* Same as: C07334
* ATC code: J01CF04
* Chemical structure group: DG00542
* Product (DG00542): D00929<US>

Cross-references
* CAS: 66-79-5
* PubChem: 96024994
* LigandBox: D08307
* NIKKAJI: J4.514D
